Ligand: SS148
Type: synthetic organic

Targets:
CoV Non-structural protein 14 (inhibitor, binding; pKd 7.3; sars-cov-2; PMID 39478665)
CoV Non-structural protein 14 (inhibitor, inhibition; pIC50 7.2; sars-cov-2; PMID 39478665)
CoV Non-structural protein 16 (inhibitor, inhibition; pIC50 6.0; sars-cov-2; PMID 36764586)
CoV Non-structural protein 16 (inhibitor, inhibition; pIC50 5.9; sars-cov-2; PMID 36764586)
CoV Non-structural protein 16 (inhibitor, inhibition; pIC50 5.8; mers-cov; PMID 36764586)
CoV Non-structural protein 16 (inhibitor, inhibition; pIC50 6.0; sars-cov; PMID 36764586)